ZNF367 (zinc finger protein 367)
Homo sapiens, CollecTRI2

Regulator class: DNA-binding transcription factor
Content: signed links from curated resources and from text mining of abstracts (ExTRI2); counts in brackets are statements of an increase or a decrease

Activated targets (6):
- CIT (citron rho-interacting serine/threonine kinase): ExTRI2; PMID 31988454
- KDR (kinase insert domain receptor): ExTRI2; PMID 30141410
- KIF15 (kinesin family member 15): ExTRI2; PMID 32549756
- PDK1 (pyruvate dehydrogenase kinase 1): ExTRI2; PMID 30141410
- TP53BP2 (tumor protein p53 binding protein 2): ExTRI2; PMID 31988454
- YAP1 (Yes1 associated transcriptional regulator): ExTRI2 (2 up, 0 down); PMID 34351699, 31988454

Targets with no sign in the literature, given a positive sign by the database's default rules (1):
- ITGA3 (integrin subunit alpha 3): ExTRI2; PMID 25047265
